Alkaloid biosynthesis II in Homo sapiens
Subsystem of RECON1, a genome-scale metabolic model of Homo sapiens. It holds 5 reactions and 5 genes.

1. Carboxylesterase (cocaine) (er) (COKECBESr), EC 3.1.1.84
   Cocaine + H2O -> Benzoate + Ecgonine methyl ester + H+  (endoplasmic reticulum)
   Genes: CES2

2. Ecgonine methyl esterase (ER) (EGMESTr), EC 3.1.1.-
   Ecgonine methyl ester + H2O -> Ecgon r + H+ + Methanol  (endoplasmic reticulum)
   Genes: AADAC

3. Ecgonine isomerase (ER) (ECGISOr), EC 5.1.-.-
   Ecgon r <-> Pseudoecgonine  (endoplasmic reticulum)

4. Pseudoecgonine CoA transferase (ER) (PECGONCOATr)
   ATP + CoA + H+ + Pseudoecgonine -> AMP + Pseudoecgonyl-CoA + Diphosphate  (endoplasmic reticulum)

5. N-Methylputrescine:oxygen oxidoreductase (deaminating) (NMPTRCOX), EC 1.4.3.21, 1.4.3.6
   N-Methylputrescine + O2 -> 1-Methylpyrrolinium + Hydrogen peroxide + Ammonium  (cytosol)
   Genes: AOC2 or AOC2 or AOC1 or AOC3

Genes: CES2, AADAC, AOC2, AOC1, AOC3